MNXR167142: diacylglycerol cholinephosphotransferase

Reaction: CDP-choline (MNXM1103046) + 1-O-alkyl-2-acyl-sn-glycerol (MNXM741340) = CMP (MNXM1103302) + a 1-O-alkyl-2-acyl-sn-glycero-3-phosphocholine (MNXM1105953) + H(+) (MNXM1)
Mass and charge balanced.
Compounds:
- CDP-choline (MNXM1103046; chebi:58779), C14H25N4O11P2, charge -1, SMILES C[N+](C)(C)CCOP(=O)([O-])OP(=O)([O-])OC[C@H]1O[C@@H](N2C=CC(N)=NC2=O)[C@H](O)[C@@H]1O
- 1-O-alkyl-2-acyl-sn-glycerol (MNXM741340; chebi:52595), C4H6O4*2, charge 0, SMILES [*]OC[C@H](CO)OC([*])=O
- CMP (MNXM1103302; chebi:60377), C9H12N3O8P, charge -2, SMILES NC1=NC(=O)N([C@@H]2O[C@H](COP(=O)([O-])[O-])[C@@H](O)[C@H]2O)C=C1
- a 1-O-alkyl-2-acyl-sn-glycero-3-phosphocholine (MNXM1105953; chebi:36702), C9H18NO7P*2, charge 0, SMILES [*]OC[C@H](COP(=O)([O-])OCC[N+](C)(C)C)OC([*])=O
- H(+) (MNXM1; mnx:PROTON), H, charge 1, SMILES [H+]
EC numbers: 2.7.8.2 (diacylglycerol cholinephosphotransferase)

The same reaction in each source database:
- Rhea 36179: 1-O-alkyl-2-acyl-sn-glycerol + CDP-choline = a 1-O-alkyl-2-acyl-sn-glycero-3-phosphocholine + CMP + H(+)
